PLOD3: innate immunity interactions
Curated in InnateDB. Organism: Homo sapiens.

ISG15 interacts with PLOD3 (physical association). affinity chromatography technology, PMID 16009940; unspecified method, epithelial cell, cervical cancer cell line, PMID 16009940
PLOD3 interacts with RHOXF2 (physical association). pull down, T cell, embryonic kidney cell line, PMID 16189514; affinity chromatography technology, PMID 16189514